3,4-dichlorinated biphenyl
Homo sapiens, Comparative Toxicogenomics Database, MeSH C581581

Interactions in context:
- SULT1A1 protein results in increased sulfation of 3,4-dichlorinated biphenyl metabolite (PMID 23584369)
- 3,4-dichlorinated biphenyl metabolite inhibits the reaction [1-anilino-8-naphthalenesulfonate binds to TTR protein] (PMID 23584369)
